Drug: Lorbamate (USAN/INN)
KEGG drug D04777

Properties:
Formula: C12H22N2O4
Exact mass: 258.1580
Mol weight: 258.31

Efficacy:
Muscle relaxant

Class:
Musculo-skeletal system agent
DG02029  Muscle relaxant
DG01974  Centrally acting muscle relaxant
DG01973  Carbamate muscle relaxant

Classification:
Drug groups > Musculo-skeletal system agent > DG02029  Muscle relaxant > DG01974  Centrally acting muscle relaxant > DG01973  Carbamate muscle relaxant

Cross-references:
CAS: 24353-88-6
PubChem: 47206587
LigandBox: D04777
NIKKAJI: J16.820C
